Pathway: FMN biosynthesis
Organism: Aeropyrum pernix (strain ATCC 700893 / DSM 11879 / JCM 9820 / NBRC 100138 / K1)

Class: Cofactor biosynthesis

Sub-pathway: FMN from riboflavin (CTP route)
Step 1 of 1: Riboflavin kinase, gene ribK (APE_2112.1), UniProt Q9YA27, EC 2.7.1.161
  riboflavin + CTP = CDP + FMN + H(+) [RHEA:25021]
  Cofactors: Mg(2+)
  Function: Catalyzes the CTP-dependent phosphorylation of riboflavin (vitamin B2) to form flavin mononucleotide (FMN).
  Evidence for the pathway: by sequence model
